Caption: The mechanism of disulfiram activation of HIV transcription. Disulfiram activates the PKB/Akt signalling pathway by depleting PTEN (see Doyon et al. []).
Paper: A Critical Review of the Evidence Concerning the HIV Latency Reversing Effect of Disulfiram, the Possible Explanations for Its Inability to Reduce the Size of the Latent Reservoir In Vivo, and the Caveats Associated with Its Use in Practice. Harry D. J. Knights. AIDS Res Treat. 2017;2017:8239428. PMC5390639, F1
Pathway figure: The mechanism of disulfiram activation of HIV transcription
